Reaction: 4-hydroxy-3-(all-trans-hexaprenyl)benzoate (MNXM1371538) [side 1] = 4-hydroxy-3-(all-trans-hexaprenyl)benzoate (MNXM1371538) [side 2]
Mass and charge balanced. Transport between compartments.
Compounds:
- 4-hydroxy-3-(all-trans-hexaprenyl)benzoate (MNXM1371538; chebi:84492), C37H53O3, charge -1, SMILES CC(C)=CCC/C(C)=C/CC/C(C)=C/CC/C(C)=C/CC/C(C)=C/CC/C(C)=C/CC1=CC(C(=O)[O-])=CC=C1O

The same reaction in each source database:
- ModelSEED: 3-Hexaprenyl-4-hydroxybenzoate [inside] = 3-Hexaprenyl-4-hydroxybenzoate [outside]

Names: 3-Octaprenyl-4-hydroxybenzoate mitochondrial transport; 3OPHB_5tm

Source identifiers: ModelSEED rxn13205
MetaNetX MNXR152684
